Organism: Bos taurus
Type: enzyme
EC: 1.1.1.10
General function: Lipid transport and metabolism
Specific function: Catalyzes the NADPH-dependent reduction of several pentoses, tetroses, trioses, alpha-dicarbonyl compounds and L-xylulose. Participates in the uronate cycle of glucose metabolism. May play a role in the water absorption and cellular osmoregulation in the proximal renal tubules by producing xylitol, an osmolyte, thereby preventing osmolytic stress from occurring in the renal tubules (By similarity).

Associated metabolites
NADP; NADPH; L-Threo-2-pentulose; NAD

Protein: L-xylulose reductase (gene DCXR, UniProt Q1JP75, BMDBP00594)